Reaction: kanamycin A:carbamoyl phosphate ligase (AMP,phosphate-forming)
KEGG reaction R10544

[Equation]
O-Carbamoyladenylate + Kanamycin A <=> AMP + 6''-O-Carbamoylkanamycin A

[Compounds]
AMP (C00020, C10H14N5O7P)
Kanamycin A (C01822, C18H36N4O11)
O-Carbamoyladenylate (C20684, C11H15N6O8P)
6''-O-Carbamoylkanamycin A (C20699, C19H37N5O12)

[Substrate-product pairs]
Kanamycin A / 6''-O-Carbamoylkanamycin A (RC00041)
AMP / O-Carbamoyladenylate (RC00070)

[Enzymes]
nebramycin 5' synthase (EC 6.1.2.2)

[Cross-references]
RHEA: 36390
